Pathway figure: T-cell activation is regulated by antigen presentation, as well as stimulatory and inhibitory co-receptors
Paper: Immune Effects of Chemotherapy, Radiation, and Targeted Therapy and Opportunities for Combination With Immunotherapy. Jennifer A. Wargo, et al. Semin Oncol. ;42(4):601-616. PMC4955940, Figure 1
Automatic matches of the figure's words to Homo sapiens gene names (unchecked): CD4, CD80, CD28, ZAP70, LCK, JUN

Caption: T-cell activation is regulated by antigen presentation, as well as stimulatory and inhibitory co-receptors. (A) Overview of the MHC I and II antigen presentation and processing pathways. Canonical pathways of MHC I antigen presentation allow display of intracellular proteins following processing and transport to circulating CD8+ T lymphocytes. Canonical MHC II antigen presentation allows display of antigens derived from the extracellular environment to circulating CD4+ T lymphocytes. (B) Signals required for proper T-cell activation. Both CD4+ and CD8+ T cells are activated following interaction with signal 1 provided through presentation of MHC I or II/peptide complexes at the cell surface with the T-cell receptor (TCR), as well as signal 2 supplied by interaction of CD80/CD86 costimulation molecules expressed on antigen-presenting cells (APCs) with CD28 expressed on T cells. Only in presence of both signals will naive T cells be activated. Following activation, T cells may recognize and kill cells presenting only signal 1 (MHC/peptide). (C) Signaling pathways engaged following interaction of T cells with signals 1 and 2. T cells stimulated through the TCR engage MAPK pathway signaling, which results in production of cytokines such as IL-2. Signal 2 targets PI3K/AKT signaling, through which T-cell survival and proliferation result. Both signals are crucial for initial T-cell activation. (D) Overview of the receptors and ligands expressed on T cells and APCs, which may influence T-cell activation upon interaction. Several of these receptors may be expressed on T cells following T-cell activation as a mechanism to inhibit T-cell activation and prevent autoimmune disease.
